Enzyme: valerena-4,7(11)-diene synthase
EC 4.2.3.139
Class: Lyases > Carbon-oxygen lyases > Acting on phosphates
Systematic name: (2E,6E)-farnesyl-diphosphate diphosphate-lyase (cyclizing, valerena-4,7(11)-diene-forming)
Also called: VoTPS2; VoTPS7

[Reaction]
- (2E,6E)-farnesyl diphosphate = valerena-4,7(11)-diene + diphosphate

[Reactions in KEGG]
- trans,trans-Farnesyl diphosphate <=> Valerena-4,7(11)-diene + Diphosphate (R10275)

[Substrates]
- (2E,6E)-farnesyl diphosphate

[Products]
- valerena-4,7(11)-diene; diphosphate

[Comment]
- Isolated from the plant Valeriana officinalis (valerian). Note that due to a different numbering system the product is also known as valerena-1,10-diene.

[Orthologs]
- valerena-4,7(11)-diene synthase (TPS2, K21985)

[History]
- EC 4.2.3.139 created 2012

[References]
- Pyle BW et al. Enzymatic synthesis of valerena-4,7(11)-diene by a unique sesquiterpene synthase from the valerian plant (Valeriana officinalis). FEBS J 279:3136-46 (2012) PMID:22776156
- Yeo YS et al. Functional identification of valerena-1,10-diene synthase, a terpene synthase catalyzing a unique chemical cascade in the biosynthesis of biologically active sesquiterpenes in Valeriana officinalis. J Biol Chem 288:3163-73 (2013) PMID:23243312
